Data on one enzyme class from the literature (BRENDA) (part 8 of 8)
Reaction: a 14alpha-formylsteroid + [reduced NADPH-hemoprotein reductase] + O2 = a DELTA14-steroid + formate + [oxidized NADPH-hemoprotein reductase] + H2O

Monk, B.C.; Sagatova, A.A.; Hosseini, P.; Ruma, Y.N.; Wilson, R.K.; Keniya, M.V. Fungal lanosterol 14alpha-demethylase a target for next-generation antifungal design (2020), Biochim. Biophys. Acta, 1868, 140206.
Organisms: Aspergillus flavus, Aspergillus fumigatus, Aspergillus fumigatus Af293, Aspergillus fumigatus ATCC MYA-4609, Aspergillus fumigatus CBS 101355, Aspergillus fumigatus FGSC A1100, Aspergillus parasiticus, Fusarium oxysporum, Nakaseomyces glabratus, Pseudocercospora musae, Puccinia sp., Pyricularia oryzae, Rhodonia placenta, Candida albicans, Candida albicans ATCC MYA-2876, Cryptococcus neoformans, Homo sapiens, Phanerodontia chrysosporium, Saccharomyces cerevisiae, Zymoseptoria tritici
Localisation: membrane (the membrane-bound enzyme contains a relatively rigid ligand binding pocket comprised of a deeply buried heme-containing active site together with a substrate entry channel and putative product exit channel that reach to the membrane) [Candida albicans, Nakaseomyces glabratus, Saccharomyces cerevisiae, Aspergillus fumigatus, Homo sapiens, Phanerodontia chrysosporium, Rhodonia placenta, Puccinia sp., Zymoseptoria tritici, Pseudocercospora musae, Fusarium oxysporum, Pyricularia oryzae, Aspergillus flavus, Aspergillus parasiticus, Cryptococcus neoformans]
Crystal structure: crystal structure of the LDM catalytic domain [Aspergillus fumigatus]; crystal structures analysis [Saccharomyces cerevisiae]
Cloning: gene CYP51, recombinant expression in Escherichia coli [Phanerodontia chrysosporium, Rhodonia placenta]; gene ERG11, constitutive, functional overexpression of full-length, recombinant, C-terminally His6-tagged enzyme ScLDM from the PDR5 locus in Saccharomyces cerevisiae [Saccharomyces cerevisiae]
Purification: recombinant C-terminally His6-tagged enzyme ScLDM from Saccharomyces cerevisiae by nickel affinity chromatography and gel filtration [Saccharomyces cerevisiae]
Application: agriculture (the cytochrome P450 enzyme lanosterol 14alpha-demethylase (LDM) is the target of the azole antifungals used widely in medicine and agriculture as prophylaxis or treatments of infections or diseases caused by fungal pathogens. These drugs and agrochemicals contain an imidazole, triazole or tetrazole substituent, with one of the nitrogens in the azole ring coordinating as the sixth axial ligand to the LDM. Generation of antifungals targeting LDM, with the goal of obtaining highly potent broad-spectrum fungicides that will be able to avoid target- and drug-efflux mediated antifungal resistance) [Candida albicans]; agriculture (the cytochrome P450 enzyme lanosterol 14alpha-demethylase (LDM) is the target of azole antifungals used widely in medicine and agriculture as prophylaxis or treatments of infections or diseases caused by fungal pathogens. These drugs and agrochemicals contain an imidazole, triazole or tetrazole substituent, with one of the nitrogens in the azole ring coordinating as the sixth axial ligand to the LDM. Generation of antifungals targeting LDM, with the goal of obtaining highly potent broad-spectrum fungicides that will be able to avoid target- and drug-efflux mediated antifungal resistance) [Nakaseomyces glabratus, Saccharomyces cerevisiae, Aspergillus fumigatus, Phanerodontia chrysosporium, Rhodonia placenta, Puccinia sp., Pseudocercospora musae, Fusarium oxysporum, Pyricularia oryzae, Aspergillus flavus, Aspergillus parasiticus, Cryptococcus neoformans]; agriculture (the cytochrome P450 enzyme lanosterol 14alpha-demethylase (LDM) is the target of the azole antifungals used widely in medicine and agriculture as prophylaxis or treatments of infections or diseases caused by fungal pathogens. These drugs and agrochemicals contain an imidazole, triazole or tetrazole substituent, with one of the nitrogens in azole ring coordinating as the sixth axial ligand to the LDM. Generation of antifungals targeting LDM, with the goal of obtaining highly potent broad-spectrum fungicides that will be able to avoid target- and drug-efflux mediated antifungal resistance) [Zymoseptoria tritici]; analysis (DELTAERG11-DELTAERG3 mutants may be used to confirm the specificity of potential LDM inhibitors expressing LDMs from other species) [Saccharomyces cerevisiae]; medicine (the cytochrome P450 enzyme lanosterol 14alpha-demethylase (LDM) is the target of the azole antifungals used widely in medicine and agriculture as prophylaxis or treatments of infections or diseases caused by fungal pathogens. These drugs and agrochemicals contain an imidazole, triazole or tetrazole substituent, with one of the nitrogens in the azole ring coordinating as the sixth axial ligand to the LDM. Generation of antifungals targeting LDM, with the goal of obtaining highly potent broad-spectrum fungicides that will be able to avoid target- and drug-efflux mediated antifungal resistance) [Candida albicans]; medicine (the cytochrome P450 enzyme lanosterol 14alpha-demethylase (LDM) is the target of azole antifungals used widely in medicine and agriculture as prophylaxis or treatments of infections or diseases caused by fungal pathogens. These drugs and agrochemicals contain an imidazole, triazole or tetrazole substituent, with one of the nitrogens in the azole ring coordinating as the sixth axial ligand to the LDM. Generation of antifungals targeting LDM, with the goal of obtaining highly potent broad-spectrum fungicides that will be able to avoid target- and drug-efflux mediated antifungal resistance) [Nakaseomyces glabratus, Saccharomyces cerevisiae, Aspergillus fumigatus, Phanerodontia chrysosporium, Rhodonia placenta, Puccinia sp., Pseudocercospora musae, Fusarium oxysporum, Pyricularia oryzae, Aspergillus flavus, Aspergillus parasiticus, Cryptococcus neoformans]; medicine (the cytochrome P450 enzyme lanosterol 14alpha-demethylase (LDM) is the target of the azole antifungals used widely in medicine and agriculture as prophylaxis or treatments of infections or diseases caused by fungal pathogens. These drugs and agrochemicals contain an imidazole, triazole or tetrazole substituent, with one of the nitrogens in azole ring coordinating as the sixth axial ligand to the LDM. Generation of antifungals targeting LDM, with the goal of obtaining highly potent broad-spectrum fungicides that will be able to avoid target- and drug-efflux mediated antifungal resistance) [Zymoseptoria tritici]

Enzyme: EC 1.14.14.154: sterol 14alpha-demethylase.
Monk 2020, Names used: CYP51 [Candida albicans, Nakaseomyces glabratus, Saccharomyces cerevisiae, Aspergillus fumigatus, Homo sapiens, Phanerodontia chrysosporium, Rhodonia placenta, Puccinia sp., Zymoseptoria tritici, Pseudocercospora musae, Fusarium oxysporum, Pyricularia oryzae, Aspergillus flavus, Aspergillus parasiticus, Cryptococcus neoformans]; Cyp51A [Aspergillus fumigatus]; CYP51B [Aspergillus fumigatus]; cytochrome P450 51 [Phanerodontia chrysosporium, Rhodonia placenta]; ERG11 [Cryptococcus neoformans]; erg11A [Aspergillus fumigatus]; lanosterol 14alpha-demethylase [Candida albicans, Nakaseomyces glabratus, Saccharomyces cerevisiae, Aspergillus fumigatus, Homo sapiens, Phanerodontia chrysosporium, Rhodonia placenta, Puccinia sp., Zymoseptoria tritici, Pseudocercospora musae, Fusarium oxysporum, Pyricularia oryzae, Aspergillus flavus, Aspergillus parasiticus, Cryptococcus neoformans]; LDM [Candida albicans, Nakaseomyces glabratus, Saccharomyces cerevisiae, Aspergillus fumigatus, Homo sapiens, Phanerodontia chrysosporium, Rhodonia placenta, Puccinia sp., Zymoseptoria tritici, Pseudocercospora musae, Fusarium oxysporum, Pyricularia oryzae, Aspergillus flavus, Aspergillus parasiticus, Cryptococcus neoformans]; ScLDM [Saccharomyces cerevisiae]